Ligand: GLPG2737
Type: synthetic organic

Targets:
CFTR [CFTR] (activator; pEC50 6.2; human; Co-corrector; PMID 38527911)
CFTR [CFTR] (activator; pEC50 7.2; human; Co-corrector; PMID 38527911)